Reaction: 3-hydroxy-(6Z,9Z,12Z,15Z)-hexadecatetraenoyl-CoA + NAD(+) = 3-oxo-(6Z,9Z,12Z,15Z)-hexadecatetraenoyl-CoA + NADH
Not balanced or not checked.
Compounds:
- 3-hydroxy-(6Z,9Z,12Z,15Z)-hexadecatetraenoyl-CoA (MNXM1091792; biggM:3hhd691215coa)
- NAD(+) (MNXM8; chebi:57540), C21H26N7O14P2, charge -1, SMILES NC(=O)C1=CC=C[N+]([C@@H]2O[C@H](COP(=O)([O-])OP(=O)([O-])OC[C@H]3O[C@@H](N4C=NC5=C4N=CN=C5N)[C@H](O)[C@@H]3O)[C@@H](O)[C@H]2O)=C1
- 3-oxo-(6Z,9Z,12Z,15Z)-hexadecatetraenoyl-CoA (MNXM1091881; biggM:3ohd691215coa)
- NADH (MNXM10; chebi:57945), C21H27N7O14P2, charge -2, SMILES NC(=O)C1=CN([C@@H]2O[C@H](COP(=O)([O-])OP(=O)([O-])OC[C@H]3O[C@@H](N4C=NC5=C4N=CN=C5N)[C@H](O)[C@@H]3O)[C@@H](O)[C@H]2O)C=CC1

The same reaction in each source database:
- BiGG: H+ + Nicotinamide adenine dinucleotide - reduced + 3-oxo-(6Z,9Z,12Z,15Z)-hexadecatetraenoyl-CoA = Nicotinamide adenine dinucleotide + 3-hydroxy-(6Z,9Z,12Z,15Z)-hexadecatetraenoyl-CoA

Names: 3-hydroxacyl-CoA dehydrogenase (16:4 3-hydroxy-(6Z,9Z,12Z,15Z))

Source identifiers: BiGG HADH164_3H6Z9Z12Z15Z_m
MetaNetX MNXR158050
